Relations of Homo sapiens LTK in INOH, through Pathway Commons
These relations were computed from reaction records, so a cited paper may support only one of the underlying steps. Where INOH names a whole class, such as kinases, every member is listed, tested or not.

LTK changes the state of AKT1 [PMID 13678960, 15996891, 16303314]; AKT2 [PMID 13678960, 15996891, 16303314]; AKT3 [PMID 13678960, 15996891, 16303314].
LTK controls phosphorylation of AKT1 [PMID 15996891, 16303314]; AKT2 [PMID 15996891, 16303314]; AKT3 [PMID 15996891, 16303314].